EC 6.3.2.38: N(2)-citryl-N(6)-acetyl-N(6)-hydroxylysine synthase

Reaction catalysed:
- N(6)-acetyl-N(6)-hydroxy-L-lysine + citrate + ATP = N(2)-citryl-N(6)-acetyl-N(6)-hydroxy-L-lysine + AMP + diphosphate + H(+)
Other names: N(alpha)-citryl-N(epsilon)-acetyl-N(epsilon)-hydroxylysine synthase
Comments:
- Requires Mg(2+).
- The enzyme is involved in the biosynthesis of aerobactin, a dihydroxamate siderophore.
- It belongs to a class of siderophore synthases known as type A nonribosomal peptide synthase-independent synthases (NIS).
- Type A enzymes are responsible for the formation of amide or ester bonds between polyamines or amino alcohols and a prochiral carboxyl group of citrate.
- The enzyme is believed to form an adenylate intermediate prior to ligation.
- Formerly EC 6.3.2.27.
Class: Ligases (EC 6.-.-.-) > Forming carbon-nitrogen bonds (EC 6.3.-.-) > Acid--amino-acid ligases (peptide synthases) (EC 6.3.2.-)
Rhea reactions: N(6)-acetyl-N(6)-hydroxy-L-lysine + citrate + ATP = N(2)-citryl-N(6)-acetyl-N(6)-hydroxy-L-lysine + AMP + diphosphate + H(+) (RHEA:32163)
Pathways recorded on its proteins:
- Siderophore biosynthesis; aerobactin biosynthesis (2)

Swiss-Prot proteins (2 in 2 organisms):
- Escherichia coli: iucA (Q47316)
- Vibrio mimicus: iucA (Q76BS7)
